Organism: Homo sapiens

Complexes listed under this subunit:
- [this subunit], AGBL5 [PDB; PDB:8v3p, PDB:8v3o]

Subunit: TUBB2A